Kinetic measurements of one enzymatic reaction
Mycoplasma arthritidis: arginine deiminase (EC 3.5.3.6), arcA (Q9RND4). Source: Arginine deiminase from Mycoplasma arthritidis. Structure-activity relationships among substrates and competitive inhibitors (PMID 681336).
  - forward direction; rate law Michaelis-Menten; pH 7.2, 25 °C; Km(N-Monomethyl-L-arginine) 0.0012 M, concentration(unknown compound) 0.00031 to 0.00186 mg/ml

Reaction: H2O + N-Monomethyl-L-arginine <-> L-Citrulline + Methylamine (SABIO-RK)
MetaNetX Reaction: MNXR126236
Rhea Reaction: 25173